Organism: Homo sapiens
Source: DisGeNet, disease

Members (4):
- ALK, HSP90AA1, STAT3, TWIST1

Category: Ki-1+ Anaplastic Large Cell Lymphoma